# CUT; Homeodomain
Organism: Homo sapiens
Source: Lambert2018, binding domain

Members (7):
CUX1, CUX2, ONECUT1, ONECUT2, ONECUT3, SATB1, SATB2